Organism: Shouchella clausii (strain KSM-K16) (Alkalihalobacillus clausii)

Sub-pathway: succinate from succinyl-CoA (ligase route)
Step 1 of 1: Succinate--CoA ligase [ADP-forming] subunit beta, gene sucC (ABC2281), UniProt Q5WFP4, EC 6.2.1.5
  succinyl-CoA + ADP + phosphate => succinate + ATP + CoA [RHEA:17661]
  succinyl-CoA + GDP + phosphate => GTP + succinate + CoA [RHEA:22120]
  Cofactors: Mg(2+)
  Evidence for the pathway: by sequence model

Pathway: tricarboxylic acid cycle (carbohydrate metabolism) in Shouchella clausii (strain KSM-K16) (Alkalihalobacillus clausii).
